DVL2: pathway-derived functional interactions
Reactome functional interaction network. Organism: Homo sapiens.

DVL2 acts on [activation, same complex, shared input] RAC1, RHOA.
DVL2 acts on [activation] AMER1, PI4K2A.
DVL2 acts on [catalysis, same complex, same reaction, shared input] GSK3B.
DVL2 acts on [catalysis, shared input] RPS27A, UBA52, UBB, UBC.
DVL2 acts on [catalysis] MAPK8, PRICKLE1.
DVL2 inhibits (-) [inhibition, same complex, same reaction, shared input] AXIN1.
DVL2 inhibits (-) and is acted on by [activation, catalysis, inhibition] CSNK1E.
DVL2 inhibits (-) and is acted on by [activation, inhibition] CSNK1D.
DVL2 is acted on by [activation, catalysis, same complex, shared input] FZD5, FZD7, WNT5A.
DVL2 is acted on by [activation, catalysis] FZD6.
DVL2 is acted on by [activation, inhibition] CSNK1A1.
DVL2 is acted on by [activation, same complex, shared input] ARRB2, ROR2.
DVL2 is acted on by [activation] CSNK1G1, CTHRC1.
DVL2 is acted on by [catalysis, same complex, shared input] FZD1, FZD2, FZD4, WNT1, WNT11, WNT3A, WNT8A, WNT8B.
DVL2 is acted on by [catalysis] ADRM1, CSNK1G2, CSNK2A1, CSNK2A2, CSNK2B, FZD10, FZD3, FZD8, FZD9, PSMA1, PSMA2, PSMA3, PSMA4, PSMA5, PSMA6, PSMA7, PSMB1, PSMB2, PSMB3, PSMB4, PSMB5, PSMB6, PSMB7, PSMC1, PSMC2, PSMC3, PSMC4, PSMC5, PSMC6, PSMD1, PSMD11, PSMD12, PSMD13, PSMD14, PSMD2, PSMD3, PSMD6, PSMD7, PSMD8, SEM1, WNT10A, WNT10B, WNT16, WNT2, WNT2B, WNT3, WNT4, WNT5B, WNT6, WNT7A, WNT7B, WNT9A, WNT9B.
DVL2 is acted on by [expression control] ATF3, FOS, MAX, NFE2, NR3C1, USF1, USF2.
DVL2 is functionally linked, without direction, to [activation, inhibition, shared input] APC, CTNNB1.
DVL2 is functionally linked, without direction, to [same complex, shared input] AAK1, ACTR2, ACTR3, AMPH, AP2A1, AP2A2, AP2B1, AP2M1, AP2S1, ARPC1A, ARPC2, ARPC3, ARPC4, ARPC5, ARRB1, BIN1, CCDC88C, CLTA, CLTB, CLTC, CLTCL1, CTTN, CUL3, CXXC4, CYBA, DAAM1, DACT1, DNAJC6, DNM2, FCHO1, FCHO2, FNBP1, FNBP1L, GAK, GAPVD1, GSK3A, HIP1, HIP1R, HSPA8, ITSN1, KLHL12, LRP6, NECAP1, NKD2, NOX1, NOXA1, NOXO1, OCRL, PACSIN2, PFN1, PIK3C2A, PIP5K1B, RAB5A, RBX1, REPS1, SGIP1, SH3GL2, SMURF1, SMURF2, SNX9, SYNJ1, SYNJ2, TRIP10, WASL, WWTR1.
DVL2 is functionally linked, without direction, to [same complex] LRP5, PARD6A.
DVL2 is functionally linked, without direction, to [shared input] DVL1, DVL3.
DVL2 is inhibited by (-) [inhibition, same complex, shared input] EPS15.
DVL2 is inhibited by (-) [inhibition] EPN1, EPN2, UBQLN2.